1700013H16Rik (MGI:MGI:1922764)
Organism: Mus musculus
Type: Gene Ontology causal activity model

Annotated activities:
- 1700013H16Rik has protein binding; input Syce2 [physical interaction: PMID 23810942]
- 1700013H16Rik has protein binding; input Kat5 [physical interaction: PMID 23810942]
Other statements:
- 1700013H16Rik (located in XY body (part of spermatocyte)) [direct assay: PMID 21451147]
- 1700013H16Rik (located in XY body) [direct assay: PMID 23810942]
- 1700013H16Rik (located in chromatin (part of oocyte)) [direct assay: PMID 21451147]
- 1700013H16Rik (located in chromatin (part of spermatocyte)) [direct assay: PMID 21451147]
- 1700013H16Rik (located in nucleolus (part of spermatocyte)) [direct assay: PMID 21451147]
- 1700013H16Rik (located in nucleus) [direct assay: PMID 23810942]